# FadR regulon

Organism: Pseudoalteromonas atlantica T6c
Source: RegPrecise 3
Regulator type: Transcription factor
Regulation mode: repressor (activator)
Size: 7 genes in 5 operons
Method: comparative genomics reconstruction; positions are relative to the first gene's start codon

Regulated operons:
Operon fadB-fadA
  Site: AACTGGCATGACCAGTT at -199 (score 4.4)
  fadB (Patl_0201): Enoyl-CoA hydratase (EC 4.2.1.17) / Delta(3)-cis-delta(2)-trans-enoyl-CoA isomerase (EC 5.3.3.8) / 3-hydroxyacyl-CoA dehydrogenase (EC 1.1.1.35) / 3-hydroxybutyryl-CoA epimerase (EC 5.1.2.3)
  fadA (Patl_0202): 3-ketoacyl-CoA thiolase (EC 2.3.1.16) @ Acetyl-CoA acetyltransferase (EC 2.3.1.9)
Operon fadI-fadJ
  Site: TACAGGTCAGACCACTT at -46 (score 5.6)
  fadI (Patl_1663): FadI component of anaerobic fatty acid oxidation complex
  fadJ (Patl_1664): FadJ component of anaerobic fatty acid oxidation complex
Operon fadE
  Site: CTCTGGTCTGACCTCTA at -31 (score 5.3)
  fadE (Patl_2492): Acyl-CoA dehydrogenase, short-chain specific (EC 1.3.99.2)
Operon acdB
  Site: AAGTGGTTAGACCAGTT at -75 (score 4.9)
  acdB (Patl_1408): Acyl-CoA dehydrogenase (EC 1.3.99.3)
Operon fadE2
  Site: AACTGGTCAGATGAGCG at -31 (score 4.8)
  fadE2 (Patl_1688): Acyl-CoA dehydrogenase, short-chain specific (EC 1.3.99.2)

Biological process: Fatty acid degradation
Effector: Palmitoyl-CoA; Oleoyl-CoA
Regulator family: GntR/Others
Regulator locus tag: Patl_2794
Regulog: FadR - Alteromonadales
